DAG1
Organism: Homo sapiens
Protein name: Dystroglycan 1

Ligands in cell-cell communication lists:
1. AGRN (Agrin): listed by CellChatDB (via LIANA), CellChatDB v2, Cellinker (via LIANA), ConnectomeDB2025, LIANA consensus, NicheNet v1, NicheNet v2, OmniPath ligrecextra, connectomeDB2020; AGRN signalling; ecm-receptor; KEGG: hsa04512; secreted ligand; inferred from the human pair; stimulation; PMID 7531888, 28581497, 30478082
2. LAMA2 (Laminin subunit alpha-2): listed by CellChatDB (via LIANA), CellChatDB v2, ConnectomeDB2025, LIANA consensus, NicheNet v1, NicheNet v2, OmniPath ligrecextra, connectomeDB2020; LAMININ signalling; ecm-receptor; KEGG: hsa04512; secreted ligand; inferred from the human pair; predicted; stimulation; PMID 30530204, 16709410, 27526028, 7925941
3. HSPG2 (Basement membrane-specific heparan sulfate proteoglycan core protein): listed by CellChatDB (via LIANA), CellChatDB v2, ConnectomeDB2025, LIANA consensus, NicheNet v1, NicheNet v2, OmniPath ligrecextra; HSPG signalling; ecm-receptor; KEGG: hsa04512; inferred from the human pair; stimulation; PMID 25646087
4. LAMA1 (Laminin subunit alpha-1): listed by CellChatDB (via LIANA), CellChatDB v2, ConnectomeDB2025, LIANA consensus, NicheNet v1, NicheNet v2, OmniPath ligrecextra; LAMININ signalling; ecm-receptor; KEGG: hsa04512; inferred from the human pair; predicted; stimulation; PMID 10207021, 16709410, 11798066, 7925941
5. LAMA5 (Laminin subunit alpha-5): listed by CellChatDB (via LIANA), CellChatDB v2, ConnectomeDB2025, LIANA consensus, NicheNet v2, OmniPath ligrecextra; LAMININ signalling; ecm-receptor; KEGG: hsa04512; inferred from the human pair; stimulation; PMID 14701821, 16709410, 10207021
6. LAMB1 (Laminin subunit beta-1): listed by CellChatDB (via LIANA), CellChatDB v2, ConnectomeDB2025, LIANA consensus, NicheNet v1, OmniPath ligrecextra; LAMININ signalling; ecm-receptor; KEGG: hsa04512; inferred from the human pair; predicted; stimulation; PMID 16709410, 7925941
7. LAMC3 (Laminin subunit gamma-3): listed by CellChatDB (via LIANA), CellChatDB v2, LIANA consensus, NicheNet v1, NicheNet v2, OmniPath ligrecextra; LAMININ signalling; ecm-receptor; KEGG: hsa04512; stimulation
8. LAMA4 (Laminin subunit alpha-4): listed by CellChatDB (via LIANA), CellChatDB v2, ConnectomeDB2025, LIANA consensus, OmniPath ligrecextra; LAMININ signalling; ecm-receptor; KEGG: hsa04512; inferred from the human pair; PMID 10934193, 16709410
9. LAMB2 (Laminin subunit beta-2): listed by CellChatDB (via LIANA), CellChatDB v2, ConnectomeDB2025, LIANA consensus, OmniPath ligrecextra; LAMININ signalling; ecm-receptor; KEGG: hsa04512; inferred from the human pair; stimulation; PMID 16709410, 7925941
10. LAMC1 (Laminin subunit gamma-1): listed by CellChatDB (via LIANA), CellChatDB v2, ConnectomeDB2025, LIANA consensus, OmniPath ligrecextra; LAMININ signalling; ecm-receptor; KEGG: hsa04512; inferred from the human pair; stimulation; PMID 16709410
11. NRXN1 (Neurexin-1): listed by CellChatDB v2, CellPhoneDB v5, ConnectomeDB2025, NicheNet v1, NicheNet v2; NRXN signalling; cell-cell contact; Signaling by Neurexin; receptor-receptor; inferred from the human pair; predicted; PMID 21628410, 29100073, 11470830
12. LAMA3 (Laminin subunit alpha-3): listed by CellChatDB (via LIANA), CellChatDB v2, LIANA consensus, OmniPath ligrecextra; LAMININ signalling; ecm-receptor; KEGG: hsa04512; stimulation
13. LAMB3 (Laminin subunit beta-3): listed by CellChatDB (via LIANA), CellChatDB v2, LIANA consensus, OmniPath ligrecextra; LAMININ signalling; ecm-receptor; KEGG: hsa04512; stimulation
14. LAMC2 (Laminin subunit gamma-2): listed by CellChatDB (via LIANA), CellChatDB v2, LIANA consensus, OmniPath ligrecextra; LAMININ signalling; ecm-receptor; KEGG: hsa04512; stimulation
15. NRXN2 (Neurexin-2): listed by CellChatDB v2, CellPhoneDB v5, ConnectomeDB2025, NicheNet v2; NRXN signalling; cell-cell contact; Signaling by Neurexin; receptor-receptor; inferred from the human pair; PMID 21628410, 29100073, 11470830
16. CD6 (T-cell differentiation antigen CD6): listed by Cellinker (via LIANA), NicheNet v2
17. NRXN3 (Neurexin-3): listed by ConnectomeDB2025, NicheNet v2; inferred from the human pair; PMID 11470830
18. EFNB1 (Ephrin-B1): listed by NicheNet v2
19. ITGB1 (Integrin beta-1): listed by NicheNet v1; predicted
20. PSEN1 (Presenilin-1): listed by NicheNet v1; predicted
21. SARAF (Store-operated calcium entry-associated regulatory factor): listed by NicheNet v2
22. TNF (Tumor necrosis factor): listed by NicheNet v1; predicted